Text mining of the figure suggests these Homo sapiens genes: PRPF6, TPI1, ARHGEF5, TIMELESS, HAVCR1, GET3, UCN2, OXA1L, PSD

Caption: The surface of the ER facilitates mitochondrial targeting of proteins that use the ER-SURF pathway. Precursor proteins can reach mitochondria during, or after, their synthesis on cytosolic ribosomes. Some mitochondrial precursors are directed to the ER surface. For example, metabolite carriers were observed to be bound by Get3, a chaperone that facilitates ER-targeting of TA proteins. Some mitochondrial membrane proteins, such as Oxa1 and Psd1, are recognized by the SRP. For other mitochondrial proteins, such as Alo1, targeting factors were not identified so far. Djp1 is an ER-associated protein that facilitates the transfer of ER-bound proteins to mitochondria.
Paper: ER-SURF: Riding the Endoplasmic Reticulum Surface to Mitochondria. Christian Koch, et al. Int J Mol Sci. 2021 Sep;22(17):9655. PMC8432098, F2
Pathway figure: ER-SURF: Riding the Endoplasmic Reticulum Surface to Mitochondria
